Exploration of the existing and candidate crosstalk between the diagrams of the COVID‐19 Disease Map
COVID19 Disease Map, a computational knowledge repository of virus–host interaction mechanisms. Marek Ostaszewski, et al. Mol Syst Biol. 2021 Oct;17(10):e10387. PMC8524328, F4

The network structure of the diagrams and their interactions based on existing crosstalk (shared elements), candidate crosstalk, and candidate regulators. Colour code: green—pathways or pathway groups; blue—proteins with one or two neighbours; yellow—proteins with three or four neighbours; and red—proteins with five or more neighbours. Candidate molecular interactions are shown as directed edges. Candidate regulator elements are marked with a solid black border. See Materials and Methods for details. Existing crosstalk between individual diagrams of IFN‐I and RELA‐related mechanisms.Candidate crosstalk between pathway groups.Candidate regulators of existing diagrams from text mining and interaction databases.

Candidate Homo sapiens genes, from OCR of the figure and alias matching: INA, RELA, INS, MAVS, FOS, RHOA, ITCH, JUN, MYC, COMP, PYCARD
